Type: stimulus
Organism: Homo sapiens

Targets:
[this stimulus] up-regulates CCDC6-RET (fusion protein) (indirect). PMID 23128507
[this stimulus] up-regulates ELE1-RET (fusion protein) (indirect). PMID 23128507
[this stimulus] up-regulates TRIM13 (indirect). PMID 21333377

Regulator: Ionizing radiation
Identifier: SIGNOR-ST16